ModelSEED biochemistry: EC 1.7.5

16 reactions.

rxn12498 | NarA | H+ + Nitrate + Ubiquinol-8 <=> H2O + Nitrite + Ubiquinone-8 | EC 1.7.5.1, 1.7.99.4; MetaCyc RXN-11236, RXN0-6369; also called NarGHI; NarZ; dissimilatory nitrate reductase; nitrate reductase
rxn16339 | nitrite:quinone oxidoreductase | Nitrate + p-Hydroquinone <=> H2O + Nitrite + C15602 | EC 1.7.5.1; KEGG R09497; not balanced as written (CPDFORMERROR)
rxn21509 | NarA | H+ + Nitrate + ETR-Quinols <=> H2O + Nitrite + ETR-Quinones | EC 1.7.5.1; MetaCyc RXN-11236; also called NarGHI; NarZ; dissimilatory nitrate reductase; nitrate reductase (quinone)
rxn26054 | RXN0-3501.cp | H+ [outside] + Nitrate [inside] + Menaquinols [inside] <=> H2O [inside] + Nitrite [inside] + Menaquinones [inside] | EC 1.7.5.1; MetaCyc RXN0-3501
rxn26381 | RXN0-6369.c | H+ + Nitrate + Ubiquinols <=> H2O + Nitrite + Ubiquinones | EC 1.7.5.1, 1.7.99.4; MetaCyc RXN0-6369
rxn26382 | RXN0-6369.p | H+ + Nitrate + Ubiquinols <=> H2O + Nitrite + Ubiquinones | EC 1.7.5.1, 1.7.99.4; MetaCyc RXN0-6369; obsolete duplicate of rxn26381
rxn37044 | NarA | H+ + Nitrate + Phytonadiol => H2O + Nitrite + Vitamin K1 | EC 1.7.5.1; MetaCyc RXN-11236; also called NarGHI; NarZ; dissimilatory nitrate reductase; nitrate reductase (quinone)
rxn37045 | NarA | H+ + Nitrate + 2-Demethylmenaquinol 8 => H2O + Nitrite + 2-Demethylmenaquinone 8 | EC 1.7.5.1; MetaCyc RXN-11236; also called NarGHI; NarZ; dissimilatory nitrate reductase; nitrate reductase (quinone)
rxn37046 | NarA | H+ + Nitrate + ubiquinol(9) <=> H2O + Nitrite + Ubiquinone-9 | EC 1.7.5.1, 1.7.99.4; MetaCyc RXN-11236, RXN0-6369; also called NarGHI; NarZ; dissimilatory nitrate reductase; nitrate reductase (quinone)
rxn37047 | NarA | H+ + Nitrate + ubiquinol(10) <=> H2O + Nitrite + Ubidecarenone | EC 1.7.5.1, 1.7.99.4; MetaCyc RXN-11236, RXN0-6369; also called NarGHI; NarZ; dissimilatory nitrate reductase; nitrate reductase (quinone)
rxn37454 | RXN0-6369.p.metaexp.CPD-9956_UBIQUINONE-8 | H+ + Nitrate + Ubiquinol-8 <=> H2O + Nitrite + Ubiquinone-8 | EC 1.7.5.1, 1.7.99.4; MetaCyc RXN-11236, RXN0-6369; also called NarA; NarGHI; NarZ; dissimilatory nitrate reductase; obsolete duplicate of rxn12498
rxn37455 | RXN0-6369.p.metaexp.CPD-9957_UBIQUINONE-9 | H+ + Nitrate + ubiquinol(9) <=> H2O + Nitrite + Ubiquinone-9 | EC 1.7.5.1, 1.7.99.4; MetaCyc RXN-11236, RXN0-6369; also called NarA; NarGHI; NarZ; dissimilatory nitrate reductase; obsolete duplicate of rxn37046
rxn37456 | RXN0-6369.p.metaexp.CPD-9958_UBIQUINONE-10 | H+ + Nitrate + ubiquinol(10) <=> H2O + Nitrite + Ubidecarenone | EC 1.7.5.1, 1.7.99.4; MetaCyc RXN-11236, RXN0-6369; also called NarA; NarGHI; NarZ; dissimilatory nitrate reductase; obsolete duplicate of rxn37047
rxn16282 | nitrous-oxide:menaquinone oxidoreductase | 2 NO + Menaquinol <=> H2O + Nitrous oxide + mql7 | EC 1.7.5.2; KEGG R09445
rxn22424 | nitric oxide reductase (menaquinol) | 2 NO + Menaquinols <=> H2O + Nitrous oxide + Menaquinones | EC 1.7.5.2; MetaCyc RXN-12129
rxn22435 | nitric oxide reductase (menaquinol) | 2 NO + Menaquinols <=> H2O + Nitrous oxide + Menaquinones | EC 1.7.5.2; MetaCyc RXN-12129; obsolete duplicate of rxn22424